Ganglioside GA1
===============

SwissLipids class SLM:000489927.
Abbreviation: GA1
Parent class: Ganglioside
SMILES: O[C@H](*)[C@H](CO[*])NC(*)=O
ChEBI: CHEBI:23075
Lipid structures in the class: 130